Propanoate metabolism in an unnamed organism
Subsystem of iKS1317 (BioModels BIOMD0000001087), a genome-scale metabolic model of an unnamed organism. It holds 18 reactions and 41 genes.
The model assigns no subsystems; reactions are grouped by the KEGG pathway of their KEGG reaction, so a group may be only a fragment of its pathway.

1. 3-Aminopropanoate:2-oxoglutarate aminotransferase (APAT2r), EC 2.6.1.19, 2.6.1.55
   2-Oxoglutarate + beta-Alanine <=> L-Glutamate + Malonate semialdehyde  (cytoplasm)
   Genes: gabT [SCO5676] or SCO6412 or SCO7034 or SC66T3.33 [SCO3622]

2. methylmalonate-semialdehyde dehydrogenase (malonic semialdehyde) (MMSAD3), EC 1.2.1.27
   CoA + Malonate semialdehyde + NAD+ => Acetyl-CoA + CO2 + NADH  (cytoplasm)
   Genes: SCO2726

3. succinyl-CoA synthetase (ADP-forming) (SUCOAS), EC 6.2.1.5
   ATP + CoA + Succinate <=> ADP + Phosphate + Succinyl-CoA  (cytoplasm)
   Genes: (sucC [SCO4808] and SCO4809) or (sucC [SCO6585] and SCO6586)

4. methylmalonyl-CoA mutase (MMM), EC 5.4.99.2
   Succinyl-CoA <=> (R)-Methylmalonyl-CoA  (cytoplasm)
   Genes: (SCO4800 or SC3D9.01 [SCO6833]) and (SCO4869 or mutA [SCO6832] or SCO4515)

5. methylmalonyl-CoA epimerase (MME), EC 5.1.99.1
   (R)-Methylmalonyl-CoA <=> (S)-Methylmalonyl-CoA  (cytoplasm)
   Genes: SC8F4.02c [SCO5398]

6. acetyl-CoA C-acetyltransferase (ACACT1r), EC 2.3.1.9
   2 Acetyl-CoA <=> Acetoacetyl-CoA + CoA  (cytoplasm)
   Genes: SCE25.20 [SCO3079] or SCD35.09 [SCO4502] or SC8F4.03 [SCO5399] or SC5F2A.14 [SCO6731] or SC6A5.37 [SCO6788]

7. acetyl-CoA carboxylase (ACCOAC), EC 6.4.1.2
   Acetyl-CoA + ATP + Bicarbonate => ADP + H+ + Malonyl-CoA + Phosphate  (cytoplasm)
   Genes: (SCC24.16 [SCO2445] or (SC1C2.16 [SCO5535] and SC1C2.17 [SCO5536])) and (SCO2777 or SCO4921 or SCO6271)

8. methylmalonate-semialdehyde dehydrogenase (methymalonate semialdehyde) (MMTSAO), EC 1.2.1.27
   CoA + (S)-Methylmalonate semialdehyde + NAD+ => CO2 + NADH + Propanoyl-CoA  (cytoplasm)
   Genes: SCO2726

9. Phosphate acetyltransferase (PTA2), EC 2.3.1.8
   Phosphate + Propanoyl-CoA => CoA + Propanoyl phosphate  (cytoplasm)
   Genes: SCO5425

10. Propionate kinase (PPAKr), EC 2.7.2.1
   ADP + Propanoyl phosphate <=> ATP + Propionate (n-C3:0)  (cytoplasm)
   Genes: SCO5424

11. acetyl-CoA synthetase (APATc), EC 6.2.1.1
   ATP + Propionate (n-C3:0) => Diphosphate + Propinol adenylate  (cytoplasm)
   Genes: SCO3563 or StBAC16H6.18c [SCO5983] or SC2G5.16 [SCO6195]

12. acetyl-CoA synthetase (PACPTc), EC 6.2.1.1
   CoA + Propinol adenylate => AMP + Propanoyl-CoA  (cytoplasm)
   Genes: SCO3563 or StBAC16H6.18c [SCO5983] or SC2G5.16 [SCO6195]

13. propionyl-CoA carboxylase (PPCOAC), EC 6.4.1.3
   ATP + Bicarbonate + Propanoyl-CoA => ADP + H+ + (S)-Methylmalonyl-CoA + Phosphate  (cytoplasm)
   Genes: (SCO2776 and SCO2777) or (SCD10.12 [SCO4380] and SCD10.13 [SCO4381]) or ((SCO4921 or SCO6271) and (SCK13.17c [SCO4925] and SCO4926))

14. methylmalonate-semialdehyde dehydrogenase (methymalonate semialdehyde, non-decarboxylating) (MMSAD5), EC 1.2.1.18
   CoA + (S)-Methylmalonate semialdehyde + NAD+ => H+ + (R)-Methylmalonyl-CoA + NADH  (cytoplasm)
   Genes: SCO2726

15. phosphate acetyltransferase (OXBPTA)
   2-Oxobutanoate + H+ + O2 + Phosphate => CO2 + Hydrogen peroxide + Propanoyl phosphate  (cytoplasm)

16. enoyl-CoA hydratase (HPHL), EC 4.2.1.17
   H2O + Acryloyl-CoA => 3-Hydroxypropanoyl coenzymeA  (cytoplasm)
   Genes: SCF41.23 [SCO0364] or SCK13.22 [SCO4930] or SCO6948 or StBAC16H6.14 [SCO5979] or SCD10.16 [SCO4384] or SC5F2A.15 [SCO6732]

17. unknown enzyme (HPCOR), EC 1.1.1.-
   3-Hydroxypropanoyl coenzymeA + NADP+ => 3-oxopropionyl-CoA + H+ + NADPH  (cytoplasm)

18. unknown enzyme (OCDOR)
   3-oxopropionyl-CoA + H2O + NADP+ => 2 H+ + Malonyl-CoA + NADPH  (cytoplasm)

Genes: gabT, SCO6412, SCO7034, SC66T3.33, SCO5424, SCO5425, sucC, SCO4809, SCO6586, SCE25.20, SCD35.09, SC8F4.03, SC5F2A.14, SC6A5.37, SCC24.16, SC1C2.16, SC1C2.17, SCO2777, SCO4921, SCO6271, SC8F4.02c, SCO4800, SC3D9.01, SCO4869, mutA, SCO4515, SCO2726, SCO2776, SCD10.12, SCD10.13, SCK13.17c, SCO4926, SCO3563, StBAC16H6.18c, SC2G5.16, SCF41.23, SCK13.22, SCO6948, StBAC16H6.14, SCD10.16, SC5F2A.15